Organism: Homo sapiens

Regulation collected from pathway and interaction resources:
HNF4A (Hepatocyte nuclear factor 4-alpha) induces transcription of [this gene product] [TransmiR; PMID 23775631]

Target: hsa-miR-412-3p
Identifier: MIMAT0002170